Regulon: SdaR regulon
Species: Shewanella sp W3-18-1
Database: RegPrecise 3
Biological process: Glycerate utilization
Effector: Glycerate
Regulator family: SdaR
Regulator locus tag: Sputw3181_2628
Regulog: SdaR - Shewanellaceae
Regulator type: Transcription factor
Regulation mode: repressor
Size: 2 genes in 1 operons
Method: comparative genomics reconstruction; positions are relative to the first gene's start codon

Regulated operons:
Operon grtP-garK
  Site: TTTTGTGCGCACGCACAAAA at -190 (score 6.8)
  grtP (Sputw3181_2630): D-glycerate transporter, GntP family
  garK (Sputw3181_2631): Glycerate kinase (EC 2.7.1.31)
